Reductively Induced Aryl Transmetalation: An Alternative Catalytically Relevant Ni-Catalyzed Biaryl Coupling Mechanism
Reductively Induced Aryl Transmetalation: An Alternative Catalytically Relevant Ni-Catalyzed Biaryl Coupling Mechanism. Antonio Romero-Arenas, et al. J Am Chem Soc. 2025 Jun 25;147(25). PMC13214163, F12

Catalytic cycle for the NiI-to-NiII transmetalation pathway for biaryl coupling
